(2S)-sakuranetin + reduced [NADPH--hemoprotein reductase] + O2 = (2S)-7-methylcarthamidin + oxidized [NADPH--hemoprotein reductase] + H2O + H(+)
Rhea reaction RHEA:73431

Participants:
- (2S)-sakuranetin [sakuranetin]: CHEBI:28927; formula C16H14O5, charge 0; SMILES COc1cc(O)c2c(c1)O[C@H](c1ccc(O)cc1)CC2=O
- reduced [NADPH--hemoprotein reductase]: GENERIC:11964; reactive part FMNH2 (CHEBI:57618)
- O2 [dioxygen]: CHEBI:15379; formula O2, charge 0; SMILES O=O
- (2S)-7-methylcarthamidin [(2S)-carthamidin-7-methyl ether]: CHEBI:192815; formula C16H14O6, charge 0; SMILES COc1cc2c(c(O)c1O)C(=O)C[C@@H](c1ccc(O)cc1)O2
- oxidized [NADPH--hemoprotein reductase]: GENERIC:11965; reactive part FMN (CHEBI:58210)
- H2O [water]: CHEBI:15377; formula H2O, charge 0; SMILES O
- H(+) [hydron]: CHEBI:15378; formula H, charge 1; SMILES [H+]
Reaction SMILES (left to right): COC1=CC(O)=C2C(=O)C[C@@H](C3=CC=C(O)C=C3)OC2=C1.CC1=C(C)C=C2C(=C1)NC1=C(NC(=O)NC1=O)N2C[C@H](O)[C@H](O)[C@H](O)COP(=O)([O-])[O-].O=O>>COC1=C(O)C(O)=C2C(=O)C[C@@H](C3=CC=C(O)C=C3)OC2=C1.CC1=C(C)C=C2C(=C1)/N=C1/C(=O)[N-]C(=O)N=C1N2C[C@H](O)[C@H](O)[C@H](O)COP(=O)([O-])[O-].[H]O[H].[H+]
Status: approved, chemically balanced.
Gene Ontology function: GO:0102536 sakuranetin 6-hydroxylase activity
Cross-references: MetaCyc RXN-14754

Enzymes curated in Swiss-Prot (2 proteins, 2 organisms):
- Mentha piperita (Peppermint) (Mentha aquatica x Mentha spicata): F6H, Flavonoid-6-hydroxylase (M1KVN4; physiological direction left-to-right; experimental; PMID:23184958)
- Ocimum basilicum (Sweet basil): F6H, Flavonoid-6-hydroxylase (M1KXD0; physiological direction left-to-right; experimental; PMID:23184958)

Literature: PMID:23184958
